Araujo2016 (Virtual Cell model, repository virtualcell/vcdb)

Publication: PMID 27768873


Species
- Cdk1CycB: symbol cycBcdk1; initial 60
- APC: symbol apc; initial 0
- CycB: symbol cycB; initial 80
- wee1: initial 0.5
- cdc25: initial 0.5

Reactions
1. cycBcdk1_deg_by_cycBcdk1_from_apc: Cdk1CycB => (nothing)
   modifier: APC
   rate = ((a_deg * cycBcdk1) + (b_deg * pow(apc,n_apc) * cycBcdk1 / (pow(EC50_apc,n_apc) + pow(apc,n_apc))))
   in Cell
2. cycB_deg_by_cycB_from_apc: CycB => (nothing)
   modifier: APC
   rate = ((a_deg * cycB) + (b_deg * pow(apc,n_apc) * cycB / (pow(EC50_apc,n_apc) + pow(apc,n_apc))))
   in Cell
3. apc_deg_by_apc_from_cycBcdk1: APC => (nothing)
   modifier: Cdk1CycB (raises the rate)
   rate = ((a_K + (b_K * pow((0.005 * cycBcdk1),n_K) / (pow((0.005 * cycBcdk1),n_K) + pow(EC50_K,n_K)))) * apc)
   in Cell
4. cycB_syn_const: (nothing) => CycB
   rate = k_s
   in Cell
5. apc_syn_by_const_from_cycBcdk1: (nothing) => APC
   modifier: Cdk1CycB (raises the rate)
   rate = ((a_K + (b_K * pow((0.005 * cycBcdk1),n_K) / (pow((0.005 * cycBcdk1),n_K) + pow(EC50_K,n_K)))) * 1.0)
   in Cell
6. apc_deg_by_apc_from_apc: APC => (nothing)
   rate = ((a_P + (b_P * pow(EC50_P,n_P) / (pow(apc,n_P) + pow(EC50_P,n_P)))) * apc)
   in Cell
7. cycBcdk1_syn_const: (nothing) => Cdk1CycB
   rate = k_s
   in Cell
8. cycBcdk1_syn_by_cycB_from_cycBcdk1_and_cdc: (nothing) => Cdk1CycB
   modifiers: cdc25 (raises the rate), CycB (raises the rate)
   rate = ((cdc25 + (b_cdc * pow(cycBcdk1,n_cdc) / (pow(EC50_cdc,n_cdc) + pow(cycBcdk1,n_cdc)))) * cycB)
   in Cell
9. cycBcdk1_deg_by_cycBcdk1_from_cycBcdk1_and_cdc: Cdk1CycB => (nothing)
   modifier: cdc25 (raises the rate)
   rate = ((cdc25 + (b_cdc * pow(cycBcdk1,n_cdc) / (pow(EC50_cdc,n_cdc) + pow(cycBcdk1,n_cdc)))) * cycBcdk1)
   in Cell
10. cycBcdk1_deg_by_cycBcdk1_from_cycBcdk1_and_wee1: Cdk1CycB => (nothing)
   modifier: wee1 (raises the rate)
   rate = ((wee1 + (b_wee * pow(EC50_wee,n_wee) / (pow(EC50_wee,n_wee) + pow(cycBcdk1,n_wee)))) * cycBcdk1)
   in Cell

Parameters
k_s = 0.1 nmol.ml-1.min-1; a_deg = 0.001 min-1; b_deg = 0.02 min-1; a_cdc = 0.5 min-1; b_cdc = 1.5 min-1; EC50_cdc = 30 nmol.ml-1; n_cdc = 10; a_wee = 0.5 min-1; b_wee = 1 min-1; EC50_wee = 30 nmol.ml-1; n_wee = 10; EC50_apc = 0.5 nmol.ml-1
n_apc = 10; a_K = 0 min-1; b_K = 0.25 min-1; EC50_K = 0.18 nmol.ml-1; n_K = 5; a_P = 0.025 min-1; b_P = 0.5 min-1; EC50_P = 0.18 nmol.ml-1; n_P = 5